# The LMxysn (LMxysn) Family (TC 8.A.200)

Transporter Classification Database family. Class 8: Accessory Factors Involved in Transport; subclass 8.A: Auxiliary transport proteins.

The LMxysn (LMxysn) Family Transmembrane protein LMxysn_1693 of serovar 4h Listeria monocytogenes is associated with bile salt resistance and intestinal colonization (Jin et al. 2022). Listeria monocytogenes (Lm) is a ubiquitous foodborne pathogen consisting of 14 serotypes, of which serovar 4h isolates, belonging to a hybrid sub-lineage, exhibits hypervirulent features. LMxysn_1693 of serovar 4h Lm XYSN, a member of genomic island-7 (GI-7), is predicted to a membrane protein with177 aas and possibly two TMSs, one N-terminal and a second at residues 110 - 130. It is conserved in serovar 4h Lm. Under bile salts stress, Lm XYSN strain lacking LMxysn_1693 (XYSN1693) exhibited a stationary phase growth defect as well as a reduction in biofilm formation and strikingly down-regulated bile-salts-resistance and virulence genes. The LMxysn_1693 protein plays a crucial role in Lm XYSN adhesion and invasion to intestinal epithelial cells, as well as colonization in the ileum of mice. Thus, the LMxysn_1693 gene may encode a component of a putative ABC transport system, synthetically interacts with genes involved in bile resistance, biofilm formation and virulence. It thus contributes to Lm survival within and outside of the host (Jin et al. 2022).